Diethylnitrosamine (part 7 of 18)
Rattus norvegicus, Comparative Toxicogenomics Database, MeSH D004052

- [Diethylnitrosamine co-treated with beta-Naphthoflavone] results in decreased expression of FGF21 mRNA (PMID 18164116)
- [indole-3-carbinol co-treated with Diethylnitrosamine co-treated with Acetylcysteine] results in decreased expression of FGF21 mRNA (PMID 22129741)
- [indole-3-carbinol co-treated with Diethylnitrosamine] results in increased expression of FGF21 mRNA (PMID 22129741)
- [Diethylnitrosamine co-treated with caffeic acid phenethyl ester] results in decreased expression of FGF7 mRNA (PMID 20360939)
- [Clofibric Acid co-treated with Diethylnitrosamine] results in decreased expression of FGFR4 mRNA (PMID 15833021)
- [Diethylnitrosamine co-treated with caffeic acid phenethyl ester] results in increased expression of FGG mRNA (PMID 20360939)
- [Diethylnitrosamine co-treated with Thioacetamide] results in decreased expression of FGGY mRNA (PMID 28943392)
- [Diethylnitrosamine co-treated with Methylcholanthrene] results in decreased expression of FHIT protein (PMID 20970405)
- [Diethylnitrosamine co-treated with Methylcholanthrene] results in increased methylation of FHIT promoter (PMID 20970405)
- [Diethylnitrosamine co-treated with beta-Naphthoflavone] results in increased expression of FHL1 mRNA (PMID 18164116)
- [Diethylnitrosamine co-treated with beta-Naphthoflavone] results in increased expression of FHL2 mRNA (PMID 18164116)
- [Diethylnitrosamine co-treated with beta-Naphthoflavone] results in increased expression of FKBP5 mRNA (PMID 18164116)
- [indole-3-carbinol co-treated with Diethylnitrosamine co-treated with Acetylcysteine] results in decreased expression of FLG mRNA (PMID 22129741)
- lanreotide inhibits the reaction [Diethylnitrosamine results in increased expression of FLT1 mRNA] (PMID 19874807)
- [indole-3-carbinol co-treated with Diethylnitrosamine] results in increased expression of FMN1 mRNA (PMID 22129741)
- [Diethylnitrosamine co-treated with Clofibric Acid] affects the expression of FMO1 mRNA (PMID 17602206)
- [Diethylnitrosamine co-treated with kojic acid co-treated with Diethylnitrosamine] results in decreased expression of FMO1 mRNA (PMID 18544905)
- [Diethylnitrosamine co-treated with kojic acid] results in increased expression of FMO1 mRNA (PMID 18544905)
- [Diethylnitrosamine co-treated with Phenobarbital] results in increased expression of FMO1 mRNA (PMID 25374375)
- [Diethylnitrosamine co-treated with Phenobarbital] results in increased methylation of FMO1 promoter (PMID 25374375)
- [Diethylnitrosamine co-treated with Thioacetamide] results in decreased expression of FMO1 mRNA (PMID 28943392)
- [Fenofibrate co-treated with Diethylnitrosamine] results in decreased expression of FMO1 mRNA (PMID 18253720)
- [Diethylnitrosamine co-treated with beta-Naphthoflavone] results in increased expression of FMO2 mRNA (PMID 18164116)
- [Diethylnitrosamine co-treated with caffeic acid phenethyl ester] results in decreased expression of FMO2 mRNA (PMID 20360939)
- [Diethylnitrosamine co-treated with Clofibric Acid] affects the expression of FMO3 mRNA (PMID 17602206)
- [Diethylnitrosamine co-treated with beta-Naphthoflavone] results in increased expression of FMO5 mRNA (PMID 18164116)
- [Fenofibrate co-treated with Diethylnitrosamine] results in decreased expression of FMO5 mRNA (PMID 18253720)
- [Diethylnitrosamine co-treated with Clofibric Acid] affects the expression of FN1 mRNA (PMID 17602206)
- [Diethylnitrosamine co-treated with beta-Naphthoflavone] results in increased expression of FNDC1 mRNA (PMID 18164116)
- [Diethylnitrosamine co-treated with Clofibric Acid] affects the expression of FNDC3B mRNA (PMID 17602206)
- [indole-3-carbinol co-treated with Diethylnitrosamine] results in increased expression of FNDC5 mRNA (PMID 22129741)
- [2-Acetylaminofluorene co-treated with Diethylnitrosamine] results in increased expression of FOS protein (PMID 17696247)
- Acetylcysteine inhibits the reaction [[indole-3-carbinol co-treated with Diethylnitrosamine] results in decreased expression of FOS mRNA] (PMID 22129741)
- [Diethylnitrosamine co-treated with beta-Naphthoflavone] results in increased expression of FOS mRNA (PMID 18164116)
- [Diethylnitrosamine co-treated with Carbon Tetrachloride] results in increased expression of FOS mRNA (PMID 29923357)
- Drugs, Chinese Herbal inhibits the reaction [[2-Acetylaminofluorene co-treated with Diethylnitrosamine] results in increased expression of FOS protein] (PMID 17696247)
- [indole-3-carbinol co-treated with Diethylnitrosamine] results in decreased expression of FOS mRNA (PMID 22129741)
- Plant Extracts inhibits the reaction [[Diethylnitrosamine co-treated with Carbon Tetrachloride] results in increased expression of FOS mRNA] (PMID 29923357)
- Silymarin inhibits the reaction [[Diethylnitrosamine co-treated with Carbon Tetrachloride] results in increased expression of FOS mRNA] (PMID 29923357)
- thymoquinone inhibits the reaction [[Diethylnitrosamine co-treated with Carbon Tetrachloride] results in increased expression of FOS mRNA] (PMID 29923357)
- [Diethylnitrosamine co-treated with beta-Naphthoflavone] results in increased expression of FOSL1 mRNA (PMID 18164116)
- [Diethylnitrosamine co-treated with caffeic acid phenethyl ester] results in decreased expression of FOXC2 mRNA (PMID 20360939)
- [Diethylnitrosamine co-treated with caffeic acid phenethyl ester] results in decreased expression of FOXD1 mRNA (PMID 20360939)
- [indole-3-carbinol co-treated with Diethylnitrosamine co-treated with Acetylcysteine] results in decreased expression of FOXD2 mRNA (PMID 22129741)
- [indole-3-carbinol co-treated with Diethylnitrosamine co-treated with Acetylcysteine] results in decreased expression of FOXD4 mRNA (PMID 22129741)
- [Diethylnitrosamine co-treated with Clofibric Acid] affects the expression of FOXQ1 mRNA (PMID 17602206)
- [Diethylnitrosamine co-treated with caffeic acid phenethyl ester] results in decreased expression of FRMD6 mRNA (PMID 20360939)
- [Diethylnitrosamine co-treated with beta-Naphthoflavone] results in increased expression of FRZB mRNA (PMID 18164116)
- [Diethylnitrosamine co-treated with beta-Naphthoflavone] results in increased expression of FSTL1 mRNA (PMID 18164116)
- Copper promotes the reaction [[Iron co-treated with Diethylnitrosamine] results in increased expression of FTL mRNA] (PMID 20302851)
- [Diethylnitrosamine co-treated with caffeic acid phenethyl ester] results in decreased expression of FTL mRNA (PMID 20360939)
- [Iron co-treated with Diethylnitrosamine] results in increased expression of FTL mRNA (PMID 20302851)
- [Diethylnitrosamine co-treated with Clofibric Acid] affects the expression of FUCA mRNA (PMID 17602206)
- [Diethylnitrosamine co-treated with caffeic acid phenethyl ester] results in decreased expression of FUT2 mRNA (PMID 20360939)
- [Diethylnitrosamine co-treated with Thioacetamide] results in increased expression of FXYD3 mRNA (PMID 28943392)
- [Diethylnitrosamine co-treated with beta-Naphthoflavone] results in decreased expression of G0S2 mRNA (PMID 18164116)
- [Diethylnitrosamine co-treated with Clofibric Acid] affects the expression of G0S2 mRNA (PMID 17602206)
- [Diethylnitrosamine co-treated with Thioacetamide] results in decreased expression of G0S2 mRNA (PMID 28943392)
- Allyl Compounds inhibits the reaction [[Diethylnitrosamine co-treated with 2-Acetylaminofluorene] results in decreased activity of G6PC1 protein] (PMID 15554553)
- [Diethylnitrosamine co-treated with 2-Acetylaminofluorene] results in decreased activity of G6PC1 protein (PMID 15554553)
- [Diethylnitrosamine co-treated with Thioacetamide] results in decreased expression of G6PC1 mRNA (PMID 28943392)
- [indole-3-carbinol co-treated with Diethylnitrosamine co-treated with Acetylcysteine] results in decreased expression of G6PC1 mRNA (PMID 22129741)
- Sulfides inhibits the reaction [[Diethylnitrosamine co-treated with 2-Acetylaminofluorene] results in decreased activity of G6PC1 protein] (PMID 15554553)
- [Diethylnitrosamine co-treated with beta-Naphthoflavone] results in increased expression of G6PD protein (PMID 28903497)
- [Diethylnitrosamine co-treated with Methapyrilene] results in increased expression of G6PD protein (PMID 28903497)
- [Diethylnitrosamine co-treated with Phenobarbital] results in decreased activity of G6PD protein (PMID 16188247)
- [Diethylnitrosamine co-treated with Piperonyl Butoxide] results in increased expression of G6PD protein (PMID 28903497)
- [Diethylnitrosamine co-treated with Thioacetamide] results in increased expression of G6PD protein (PMID 28903497)
- Plant Extracts inhibits the reaction [[Diethylnitrosamine co-treated with Phenobarbital] results in decreased activity of G6PD protein] (PMID 16188247)
- [Diethylnitrosamine co-treated with Thioacetamide] results in increased expression of G6PDX mRNA (PMID 28943392)
- [Diethylnitrosamine co-treated with beta-Naphthoflavone] results in decreased expression of GABRG1 mRNA (PMID 18164116)
- [Fenofibrate co-treated with Diethylnitrosamine] results in increased expression of GADD45A mRNA (PMID 18253720, 18775883)
- [indole-3-carbinol co-treated with Diethylnitrosamine co-treated with Acetylcysteine] results in decreased expression of GADD45A mRNA (PMID 22129741)
- [indole-3-carbinol co-treated with Diethylnitrosamine] results in increased expression of GADD45A mRNA (PMID 22129741)
- [Ascorbic Acid co-treated with kojic acid co-treated with Diethylnitrosamine] results in decreased expression of GADD45B mRNA (PMID 18544905)
- [Diethylnitrosamine co-treated with beta-Naphthoflavone] results in increased expression of GADD45B mRNA (PMID 18164116)
- [Fenofibrate co-treated with Diethylnitrosamine] results in decreased expression of GADD45B mRNA (PMID 18253720)
- [indole-3-carbinol co-treated with Diethylnitrosamine] results in increased expression of GADD45B mRNA (PMID 22129741)
- [indole-3-carbinol co-treated with Diethylnitrosamine co-treated with Acetylcysteine] results in decreased expression of GADD45G mRNA (PMID 22129741)
- [Diethylnitrosamine co-treated with beta-Naphthoflavone] results in increased expression of GALNT10 mRNA (PMID 18164116)
- [indole-3-carbinol co-treated with Diethylnitrosamine co-treated with Acetylcysteine] results in decreased expression of GALNTL5 mRNA (PMID 22129741)
- [Diethylnitrosamine co-treated with Thioacetamide] results in decreased expression of GAMT mRNA (PMID 28943392)
- [Diethylnitrosamine co-treated with Clofibric Acid] affects the expression of GARS1 mRNA (PMID 17602206)
- [Diethylnitrosamine co-treated with Clofibric Acid] affects the expression of GART mRNA (PMID 17602206)
- [Diethylnitrosamine co-treated with caffeic acid phenethyl ester] results in decreased expression of GAS6 mRNA (PMID 20360939)
- [Diethylnitrosamine co-treated with beta-Naphthoflavone] results in decreased expression of GATA3 mRNA (PMID 18164116)
- [Diethylnitrosamine co-treated with beta-Naphthoflavone] results in increased expression of GBA2 mRNA (PMID 18164116)
- [Diethylnitrosamine co-treated with Thioacetamide] results in increased expression of GBP2 mRNA (PMID 28943392)
- [Diethylnitrosamine co-treated with caffeic acid phenethyl ester] results in decreased expression of GC mRNA (PMID 20360939)
- [Diethylnitrosamine co-treated with Clofibric Acid] affects the expression of GC mRNA (PMID 17602206)
- [2-Acetylaminofluorene co-treated with Diethylnitrosamine] results in increased expression of GCGR mRNA (PMID 16158176)
- [Diethylnitrosamine co-treated with 2-Acetylaminofluorene] results in increased expression of GCGR mRNA (PMID 14656948)
- [Diethylnitrosamine co-treated with caffeic acid phenethyl ester] results in increased expression of GCH1 mRNA (PMID 20360939)
- [Diethylnitrosamine co-treated with beta-Naphthoflavone] results in decreased expression of GCK mRNA (PMID 18164116)
- [Diethylnitrosamine co-treated with Thioacetamide] results in decreased expression of GCK mRNA (PMID 28943392)
- [Diethylnitrosamine co-treated with Thioacetamide] results in decreased expression of GCKR mRNA (PMID 28943392)
- [2-Acetylaminofluorene co-treated with Diethylnitrosamine] results in increased expression of GCLC mRNA (PMID 16158176)
- [Diethylnitrosamine co-treated with 2-Acetylaminofluorene] results in increased expression of GCLC mRNA (PMID 14656948)
- [Diethylnitrosamine co-treated with Thioacetamide] results in increased expression of GCLC mRNA (PMID 28943392)
- [2-Acetylaminofluorene co-treated with Diethylnitrosamine] results in increased expression of GCLM mRNA (PMID 16158176)
- [Diethylnitrosamine co-treated with Thioacetamide] results in increased expression of GDA mRNA (PMID 28943392)
- [Diethylnitrosamine co-treated with beta-Naphthoflavone] results in increased expression of GDF11 mRNA (PMID 18164116)
- [Diethylnitrosamine co-treated with beta-Naphthoflavone] results in increased expression of GDF6 mRNA (PMID 18164116)
- [Diethylnitrosamine co-treated with caffeic acid phenethyl ester] results in decreased expression of GDNF mRNA (PMID 20360939)
- [indole-3-carbinol co-treated with Diethylnitrosamine co-treated with Acetylcysteine] results in decreased expression of GDNF mRNA (PMID 22129741)
- [Diethylnitrosamine co-treated with beta-Naphthoflavone] results in decreased expression of GFER mRNA (PMID 18164116)
- [Diethylnitrosamine co-treated with caffeic acid phenethyl ester] results in decreased expression of GFER mRNA (PMID 20360939)
- [Diethylnitrosamine co-treated with caffeic acid phenethyl ester] results in decreased expression of GFRA4 mRNA (PMID 20360939)
- Allyl Compounds inhibits the reaction [[Diethylnitrosamine co-treated with 2-Acetylaminofluorene] results in increased activity of GGT1 protein] (PMID 15554553)
- [Diethylnitrosamine co-treated with 2-Acetylaminofluorene] results in increased activity of GGT1 protein (PMID 15554553)
- [Diethylnitrosamine co-treated with Thioacetamide] results in increased expression of GGT1 mRNA (PMID 28943392)
- [indole-3-carbinol co-treated with Diethylnitrosamine co-treated with Acetylcysteine] results in increased expression of GGT1 mRNA (PMID 22129741)
- [indole-3-carbinol co-treated with Diethylnitrosamine] results in increased expression of GGT1 mRNA (PMID 22129741)
- [Omeprazole co-treated with Diethylnitrosamine] results in increased expression of GGT1 mRNA (PMID 22687989)
- Plant Extracts inhibits the reaction [Diethylnitrosamine results in increased activity of GGT1 protein] (PMID 15563447)
- Sulfides inhibits the reaction [[Diethylnitrosamine co-treated with 2-Acetylaminofluorene] results in increased activity of GGT1 protein] (PMID 15554553)
- [Diethylnitrosamine co-treated with caffeic acid phenethyl ester] results in increased expression of GHR mRNA (PMID 20360939)
- [Diethylnitrosamine co-treated with Phenobarbital] results in decreased expression of GJA4 mRNA (PMID 25374375)
- [Diethylnitrosamine co-treated with Phenobarbital] results in decreased methylation of GJA4 promoter (PMID 25374375)
- [Diethylnitrosamine co-treated with beta-Naphthoflavone] results in increased expression of GJA5 mRNA (PMID 18164116)
- [DDT co-treated with Diethylnitrosamine] results in decreased expression of GJB1 mRNA (PMID 15885732)
- [DDT co-treated with Diethylnitrosamine] results in increased expression of GJB1 mRNA (PMID 15885732)
- [Diethylnitrosamine co-treated with chlorendic acid] results in decreased expression of GJB1 protein (PMID 1973356)
- [Diethylnitrosamine co-treated with ciprofibrate] results in decreased expression of GJB1 protein (PMID 1973356)
- [Diethylnitrosamine co-treated with Clofibrate] results in increased expression of GJB1 protein (PMID 10550479)
- [Diethylnitrosamine co-treated with Dioxins] results in decreased expression of GJB1 protein (PMID 1973356)
- [Diethylnitrosamine co-treated with Phenobarbital] results in decreased expression of GJB1 protein (PMID 1973356)
- [Diethylnitrosamine co-treated with pirinixic acid] results in decreased expression of GJB1 protein (PMID 1973356)
- [Diethylnitrosamine co-treated with Tamoxifen] results in decreased expression of GJB1 protein (PMID 1973356)
- GJB1 protein affects the susceptibility to Diethylnitrosamine (PMID 16243774)
- GJB1 protein results in decreased susceptibility to Diethylnitrosamine (PMID 22569583)
- [Diethylnitrosamine co-treated with caffeic acid phenethyl ester] results in decreased expression of GJC2 mRNA (PMID 20360939)
- [Diethylnitrosamine co-treated with beta-Naphthoflavone] results in increased expression of GKN1 mRNA (PMID 18164116)
- [indole-3-carbinol co-treated with Diethylnitrosamine co-treated with Acetylcysteine] results in decreased expression of GKN2 mRNA (PMID 22129741)
- myrtenal inhibits the reaction [[Phenobarbital co-treated with Diethylnitrosamine] results in increased activity of GLB1 protein] (PMID 22436021)
- [Phenobarbital co-treated with Diethylnitrosamine] results in increased activity of GLB1 protein (PMID 22436021)
- [indole-3-carbinol co-treated with Diethylnitrosamine co-treated with Acetylcysteine] results in decreased expression of GLCCI1 mRNA (PMID 22129741)
- [indole-3-carbinol co-treated with Diethylnitrosamine] results in increased expression of GLRX mRNA (PMID 22129741)
- [Diethylnitrosamine co-treated with Clofibric Acid] affects the expression of GLRX3 mRNA (PMID 17602206)
- [Diethylnitrosamine co-treated with caffeic acid phenethyl ester] results in decreased expression of GLS mRNA (PMID 20360939)
- [Diethylnitrosamine co-treated with beta-Naphthoflavone] results in decreased expression of GLS2 mRNA (PMID 18164116)
- [Diethylnitrosamine co-treated with Thioacetamide] results in decreased expression of GLS2 mRNA (PMID 28943392)
- [indole-3-carbinol co-treated with Diethylnitrosamine] results in increased expression of GLTP mRNA (PMID 22129741)
- [Diethylnitrosamine co-treated with beta-Naphthoflavone] results in increased expression of GLUL mRNA (PMID 18164116)
- [Diethylnitrosamine co-treated with Thioacetamide] results in increased expression of GLUL mRNA (PMID 28943392)
- [Diethylnitrosamine co-treated with beta-Naphthoflavone] results in increased expression of GMDS mRNA (PMID 18164116)
- [Diethylnitrosamine co-treated with caffeic acid phenethyl ester] results in decreased expression of GNAL mRNA (PMID 20360939)
- [Diethylnitrosamine co-treated with Phenobarbital] results in decreased expression of GNAT3 mRNA (PMID 25374375)
- [Diethylnitrosamine co-treated with Phenobarbital] results in increased methylation of GNAT3 promoter (PMID 25374375)
- [Diethylnitrosamine co-treated with Clofibric Acid] affects the expression of GNE mRNA (PMID 17602206)
- [Diethylnitrosamine co-treated with Thioacetamide] results in decreased expression of GNE mRNA (PMID 28943392)
- [Diethylnitrosamine co-treated with beta-Naphthoflavone] results in increased expression of GNG8 mRNA (PMID 18164116)
- [Diethylnitrosamine co-treated with Clofibric Acid] affects the expression of GNL3 mRNA (PMID 17602206)
- [Diethylnitrosamine co-treated with Thioacetamide] results in decreased expression of GNMT mRNA (PMID 28943392)
- [Diethylnitrosamine co-treated with caffeic acid phenethyl ester] results in decreased expression of GOLGA2 mRNA (PMID 20360939)
- Plant Extracts inhibits the reaction [Diethylnitrosamine results in increased activity of GOT1 protein] (PMID 17034775)
- [indole-3-carbinol co-treated with Diethylnitrosamine co-treated with Acetylcysteine] results in decreased expression of GP2 mRNA (PMID 22129741)
- [Diethylnitrosamine co-treated with beta-Naphthoflavone] results in decreased expression of GPAM mRNA (PMID 18164116)
- [Diethylnitrosamine co-treated with beta-Naphthoflavone] results in increased expression of GPBAR1 mRNA (PMID 18164116)
- [indole-3-carbinol co-treated with Diethylnitrosamine co-treated with Acetylcysteine] results in decreased expression of GPBAR1 mRNA (PMID 22129741)
- [Diethylnitrosamine co-treated with beta-Naphthoflavone] results in increased expression of GPC3 mRNA (PMID 18164116)
- thymoquinone inhibits the reaction [Diethylnitrosamine results in increased expression of GPC3 protein] (PMID 35437842)
- Acetylcysteine inhibits the reaction [[indole-3-carbinol co-treated with Diethylnitrosamine] results in increased expression of GPC5 mRNA] (PMID 22129741)
- [indole-3-carbinol co-treated with Diethylnitrosamine co-treated with Acetylcysteine] results in decreased expression of GPC5 mRNA (PMID 22129741)
- [indole-3-carbinol co-treated with Diethylnitrosamine] results in increased expression of GPC5 mRNA (PMID 22129741)
- [Diethylnitrosamine co-treated with Clofibric Acid] affects the expression of GPHN mRNA (PMID 17602206)
- [Diethylnitrosamine co-treated with Phenobarbital] results in decreased expression of GPHN mRNA (PMID 25374375)
- [Diethylnitrosamine co-treated with Phenobarbital] results in increased methylation of GPHN promoter (PMID 25374375)
- [Diethylnitrosamine co-treated with Clofibric Acid] affects the expression of GPI mRNA (PMID 17602206)
- [Diethylnitrosamine co-treated with Thioacetamide] results in decreased expression of GPLD1 mRNA (PMID 28943392)
- [Diethylnitrosamine co-treated with beta-Naphthoflavone] results in increased expression of GPM6A mRNA (PMID 18164116)
- [Diethylnitrosamine co-treated with beta-Naphthoflavone] results in increased expression of GPM6B mRNA (PMID 18164116)
- [Diethylnitrosamine co-treated with Thioacetamide] results in increased expression of GPNMB mRNA (PMID 28943392)
- [indole-3-carbinol co-treated with Diethylnitrosamine co-treated with Acetylcysteine] results in decreased expression of GPR153 mRNA (PMID 22129741)
- [Diethylnitrosamine co-treated with caffeic acid phenethyl ester] results in decreased expression of GPR19 mRNA (PMID 20360939)
- [indole-3-carbinol co-treated with Diethylnitrosamine co-treated with Acetylcysteine] results in decreased expression of GPR20 mRNA (PMID 22129741)
- Acetylcysteine inhibits the reaction [[indole-3-carbinol co-treated with Diethylnitrosamine] results in increased expression of GPR55 mRNA] (PMID 22129741)
- [indole-3-carbinol co-treated with Diethylnitrosamine co-treated with Acetylcysteine] results in decreased expression of GPR55 mRNA (PMID 22129741)
- [indole-3-carbinol co-treated with Diethylnitrosamine] results in increased expression of GPR55 mRNA (PMID 22129741)
- [indole-3-carbinol co-treated with Diethylnitrosamine] results in increased expression of GPRIN1 mRNA (PMID 22129741)
- 1,2,4-triazole analog inhibits the reaction [[Diethylnitrosamine co-treated with Carbon Tetrachloride] results in increased activity of GPT protein] (PMID 28693887)
- alogliptin inhibits the reaction [[Diethylnitrosamine co-treated with Carbon Tetrachloride] results in increased expression of GPT protein] (PMID 33840231)
- alogliptin promotes the reaction [taxifolin inhibits the reaction [[Diethylnitrosamine co-treated with Carbon Tetrachloride] results in increased expression of GPT protein]] (PMID 33840231)
- citral inhibits the reaction [Diethylnitrosamine results in increased expression of GPT protein] (PMID 32302048)
- [Diethylnitrosamine co-treated with beta-Naphthoflavone] results in decreased expression of GPT mRNA (PMID 18164116)
- [Diethylnitrosamine co-treated with Carbon Tetrachloride] results in increased activity of GPT protein (PMID 28693887, 29923357)
- [Diethylnitrosamine co-treated with Carbon Tetrachloride] results in increased expression of GPT protein (PMID 33840231)
- [Diethylnitrosamine co-treated with Phenobarbital] results in increased activity of GPT protein (PMID 28414157)
- Diethylnitrosamine promotes the reaction [[Sodium Fluoride results in increased abundance of Fluorides] which results in increased activity of GPT protein] (PMID 30920066)
- Fluorouracil inhibits the reaction [Diethylnitrosamine results in increased expression of GPT protein] (PMID 31129132)
- formylchromone analog inhibits the reaction [Diethylnitrosamine results in increased expression of GPT protein] (PMID 24954034)
- Hesperidin inhibits the reaction [Diethylnitrosamine results in increased activity of GPT protein] (PMID 30779474)
- myrrh resin analog inhibits the reaction [[Diethylnitrosamine co-treated with Phenobarbital] results in increased activity of GPT protein] (PMID 28414157)
- [Phenobarbital co-treated with Diethylnitrosamine] results in increased expression of GPT protein (PMID 35113675)
- piperlongumine inhibits the reaction [[Phenobarbital co-treated with Diethylnitrosamine] results in increased expression of GPT protein] (PMID 35113675)
- Plant Extracts inhibits the reaction [[Diethylnitrosamine co-treated with Carbon Tetrachloride] results in increased activity of GPT protein] (PMID 29923357)
- Plant Extracts inhibits the reaction [[Diethylnitrosamine co-treated with Phenobarbital] results in increased activity of GPT protein] (PMID 28414157)
- Plant Extracts inhibits the reaction [Diethylnitrosamine results in increased activity of GPT protein] (PMID 17034775)
- Silymarin inhibits the reaction [[Diethylnitrosamine co-treated with Carbon Tetrachloride] results in increased activity of GPT protein] (PMID 29923357)
- [Sodium Fluoride results in increased abundance of Fluorides] promotes the reaction [Diethylnitrosamine results in increased activity of GPT protein] (PMID 30920066)
- [Sorafenib co-treated with Methionine] inhibits the reaction [Diethylnitrosamine results in increased activity of GPT protein] (PMID 38367245)
- taxifolin inhibits the reaction [[Diethylnitrosamine co-treated with Carbon Tetrachloride] results in increased expression of GPT protein] (PMID 33840231)
- taxifolin promotes the reaction [alogliptin inhibits the reaction [[Diethylnitrosamine co-treated with Carbon Tetrachloride] results in increased expression of GPT protein]] (PMID 33840231)
- thymoquinone inhibits the reaction [[Diethylnitrosamine co-treated with Carbon Tetrachloride] results in increased activity of GPT protein] (PMID 29923357)
- thymoquinone inhibits the reaction [Diethylnitrosamine results in increased expression of GPT protein] (PMID 35437842)
- zolmitriptan inhibits the reaction [Diethylnitrosamine results in increased expression of GPT protein] (PMID 31129132)
- 3,4,5,4'-tetramethoxystilbene inhibits the reaction [[Diethylnitrosamine co-treated with Phenobarbital] results in decreased expression of GPX1 mRNA] (PMID 27048571)
- [Diethylnitrosamine co-treated with beta-Naphthoflavone] results in decreased expression of GPX1 mRNA (PMID 18164116)
- [Diethylnitrosamine co-treated with Dietary Fats] results in increased expression of GPX1 mRNA (PMID 30298849)
- [Diethylnitrosamine co-treated with kojic acid co-treated with Diethylnitrosamine] results in decreased expression of GPX1 mRNA (PMID 18544905)
- [Diethylnitrosamine co-treated with kojic acid] results in increased expression of GPX1 mRNA (PMID 18544905)
- [Diethylnitrosamine co-treated with Phenobarbital] results in decreased expression of GPX1 mRNA (PMID 27048571)
- [Diethylnitrosamine co-treated with Phenobarbital] results in decreased expression of GPX1 protein (PMID 20935162)
- [Diethylnitrosamine co-treated with Thioacetamide] results in decreased expression of GPX1 mRNA (PMID 28943392)
- [2-Acetylaminofluorene co-treated with Diethylnitrosamine] results in increased expression of GPX2 mRNA (PMID 16158176)
- Acetylcysteine inhibits the reaction [[indole-3-carbinol co-treated with Diethylnitrosamine] results in increased expression of GPX2 mRNA] (PMID 22129741)
- [Diethylnitrosamine co-treated with 2-Acetylaminofluorene] results in increased expression of GPX2 mRNA (PMID 14656948)
- [Diethylnitrosamine co-treated with beta-Naphthoflavone] results in increased expression of GPX2 mRNA (PMID 18164116, 20045035)
- [Diethylnitrosamine co-treated with oxfendazole co-treated with isoquercitrin] results in increased expression of GPX2 mRNA (PMID 20033131)
- [Diethylnitrosamine co-treated with oxfendazole co-treated with Melatonin] results in increased expression of GPX2 mRNA (PMID 20033131)
- [Diethylnitrosamine co-treated with oxfendazole] results in increased expression of GPX2 mRNA (PMID 20033131)
- [Diethylnitrosamine co-treated with Thioacetamide co-treated with Thioctic Acid] results in increased expression of GPX2 mRNA (PMID 23830814)
- [Diethylnitrosamine co-treated with Thioacetamide] results in increased expression of GPX2 mRNA (PMID 23830814)
- [Fenofibrate co-treated with Diethylnitrosamine] results in increased expression of GPX2 mRNA (PMID 18253720, 18775883)
- [indole-3-carbinol co-treated with Diethylnitrosamine] results in increased expression of GPX2 mRNA (PMID 22129741)
- [Mastic Resin co-treated with Diethylnitrosamine] results in increased expression of GPX2 mRNA (PMID 18977376)
- [Omeprazole co-treated with Diethylnitrosamine] results in increased expression of GPX2 mRNA (PMID 22687989)
- [Orphenadrine co-treated with Diethylnitrosamine] results in increased expression of GPX2 mRNA (PMID 23665939)
- [oxfendazole co-treated with Diethylnitrosamine] results in increased expression of GPX2 mRNA (PMID 18754104)
- [Diethylnitrosamine co-treated with beta-Naphthoflavone] results in increased expression of GPX3 mRNA (PMID 18164116)
